3 reactions in ModelSEED biochemistry, ordered through shared intermediates.

1. (S)(+)-Allantoin amidohydrolase (rxn15334): H2O + (S)(+)-Allantoin <=> H+ + Allantoate. EC 3.5.2.5
2. Allantoate amidinohydrolase (rxn01746): H2O + Allantoate <=> Urea + Ureidoglycolate. EC 3.5.3.4; dG'0 0.9 +/- 0.0 kcal/mol (openTECR)
3. (S)-ureidoglycolate urea-lyase (glyoxylate-forming) (rxn00562): Ureidoglycolate <=> Glyoxalate + Urea. EC 4.3.2.3; dG'0 1.2 +/- 0.0 kcal/mol (openTECR)

The MetaCyc pathway above is allantoin degradation to glyoxylate I.
Classes: Allantoin Degradation; Urate Degradation; Amine and Polyamine Degradation; Aromatic Compound Degradation; Degradation/Utilization/Assimilation
Contained in: superpathway of allantoin degradation in yeast; superpathway of allantoin degradation in plants; superpathway of purines degradation in plants
Contains: allantoin degradation to ureidoglycolate I (urea producing)